RET2 (SGD:S000001947)
GO-CAM causal activity model. Organism: Saccharomyces cerevisiae S288C.

Annotated activities:
- RET2 has no recorded molecular function [GO_REF:0000015]
- RET2 acts in retrograde vesicle-mediated transport, Golgi to endoplasmic reticulum [PMID 8617224]
- RET2 acts in endoplasmic reticulum to Golgi vesicle-mediated transport [PMID 8617224]
Other statements:
- RET2 (part of COPI vesicle coat) [PMID 21435344]